MNXR179862: R_R07679_c

Reaction: L-dehydroascorbic acid + Cytochrome c2 = L-ascorbate + Cytochrome c3
Not balanced or not checked.
Compounds:
- L-dehydroascorbic acid (MNXM1108062; chebi:27956), C6H6O6, charge 0, SMILES O=C1O[C@H]([C@@H](O)CO)C(=O)C1=O
- Cytochrome c2 (MNXM731962; seedM:cpd00110), C42H42FeN8O8S2*4, charge -2, SMILES [*]NC(=O)[C@H](CSC(C)C1=C(C)C2=N/C1=C\C1=C(C)C(CCC(=O)[O-])=C3/C=C4\N=C(/C=C5/C(C)=C(C(C)SC[C@H](NC([*])=O)C(=O)N[*])/C(=C/2)N5[Fe]N13)C(C)=C4CCC(=O)[O-])NC([*])=O
- L-ascorbate (MNXM727871; chebi:38290), C6H7O6, charge -1, SMILES O=C1O[C@H]([C@@H](O)CO)C([O-])=C1O
- Cytochrome c3 (MNXM731953; seedM:cpd00109), C42H42FeN8O8S2*4, charge -1, SMILES [*]NC(=O)[C@H](CSC(C)C1=C(C)C2=N/C1=C\C1=C(C)C(CCC(=O)[O-])=C3/C=C4\N=C(/C=C5/C(C)=C(C(C)SC[C@H](NC([*])=O)C(=O)N[*])/C(=C/2)N5[Fe+]N13)C(C)=C4CCC(=O)[O-])NC([*])=O

The same reaction in each source database:
- ModelSEED rxn31523 (R_R07679_c): L-Ascorbate + Cytochrome c3+ = H+ + Cytochrome c2+ + Dehydroascorbate
